ENNG
Rattus norvegicus, Comparative Toxicogenomics Database, MeSH C013525

ENNG results in increased expression of protein:
- Aldoa, Anxa1, Anxa5, Anxa6, Capza2, Ckb, Cnn1, Des, Eno1, Ezr, Gapdh, H1f4, H2ac18, Hist1h2bq, Hspa2, Hspa5, Krt19, Krt8, Lmna, Pabpc1, Pdia3, Ptbp1, Tagln, Tubb4b (PMID 22248470)

ENNG results in decreased expression of protein:
- Olfml3 (PMID 22248470)

Interactions in context:
- [ENNG co-treated with Isoflavones] results in increased expression of ALDOA protein (PMID 22248470)
- [ENNG co-treated with Isoflavones] results in increased expression of ANXA1 protein (PMID 22248470)
- [ENNG co-treated with Isoflavones] results in increased expression of ANXA5 protein (PMID 22248470)
- [ENNG co-treated with Isoflavones] results in increased expression of ANXA6 protein (PMID 22248470)
- [ENNG co-treated with Isoflavones] results in increased expression of CAPZA2 protein (PMID 22248470)
- [ENNG co-treated with Isoflavones] results in increased expression of CELSR2 protein (PMID 22248470)
- [ENNG co-treated with Isoflavones] results in increased expression of CKB protein (PMID 22248470)
- [ENNG co-treated with Isoflavones] results in increased expression of CNN1 protein (PMID 22248470)
- [ENNG co-treated with Isoflavones] results in increased expression of CSRP1 protein (PMID 22248470)
- [ENNG co-treated with Isoflavones] results in decreased expression of DCN protein (PMID 22248470)
- [ENNG co-treated with Isoflavones] results in increased expression of DDX1 protein (PMID 22248470)
- [ENNG co-treated with Isoflavones] results in increased expression of DES protein (PMID 22248470)
- [ENNG co-treated with Isoflavones] results in increased expression of DSTN protein (PMID 22248470)
- [ENNG co-treated with Isoflavones] results in increased expression of ENO1 protein (PMID 22248470)
- [ENNG co-treated with Isoflavones] results in increased expression of EZR protein (PMID 22248470)
- [ENNG co-treated with Isoflavones] results in increased expression of GAPDH protein (PMID 22248470)
- [ENNG co-treated with Isoflavones] results in increased expression of H1F4 protein (PMID 22248470)
- [ENNG co-treated with Isoflavones] results in increased expression of H2AC18 protein (PMID 22248470)
- [ENNG co-treated with Isoflavones] results in increased expression of HIST1H2BQ protein (PMID 22248470)
- [ENNG co-treated with Isoflavones] results in increased expression of HSP90AB1 protein (PMID 22248470)
- [ENNG co-treated with Isoflavones] results in increased expression of HSPA2 protein (PMID 22248470)
- [ENNG co-treated with Isoflavones] results in increased expression of HSPA5 protein (PMID 22248470)
- [ENNG co-treated with Isoflavones] results in increased expression of KRT19 protein (PMID 22248470)
- [ENNG co-treated with Isoflavones] results in increased expression of KRT8 protein (PMID 22248470)
- [ENNG co-treated with Isoflavones] results in increased expression of LMNA protein (PMID 22248470)
- [ENNG co-treated with Isoflavones] results in decreased expression of OLFML3 protein (PMID 22248470)
- [ENNG co-treated with Isoflavones] results in increased expression of PABPC1 protein (PMID 22248470)
- [ENNG co-treated with Isoflavones] results in increased expression of PDIA3 protein (PMID 22248470)
- [ENNG co-treated with Isoflavones] results in increased expression of PTBP1 protein (PMID 22248470)
- [ENNG co-treated with Isoflavones] results in increased expression of TAGLN protein (PMID 22248470)
- [ENNG co-treated with Isoflavones] results in increased expression of TUBB4B protein (PMID 22248470)
